MNXR199775: reaction in the MetaNetX namespace

Reaction: (2S,3S,5S,7S)-3,7-dihydroxy-2,5,8,8-tetramethylnonanoyl-[ACP domain within AprG PKS] (MNXM1562615) + L-cysteinyl-[non-ribosomal peptide synthase AprH] (MNXM1562837) = a holo ACP domain within [AprG PKS] (MNXM1562714) + aparatoxin intermediate-[non-ribosomal peptide synthase AprH] (MNXM1562720) + H(+) (MNXM1) + H2O (WATER)
Mass and charge balanced.
Compounds:
- (2S,3S,5S,7S)-3,7-dihydroxy-2,5,8,8-tetramethylnonanoyl-[ACP domain within AprG PKS] (MNXM1562615; metacycM:3-7-DiOH-2-5-8-8-TetraMe-nonanoyl-AprG), C27H49N3O11PS*2, charge -1, SMILES [*]N[C@@H](COP(=O)([O-])OCC(C)(C)[C@@H](O)C(=O)NCCC(=O)NCCSC(=O)[C@@H](C)[C@@H](O)C[C@H](C)C[C@H](O)C(C)(C)C)C([*])=O
- L-cysteinyl-[non-ribosomal peptide synthase AprH] (MNXM1562837; metacycM:Cys-AprH), C17H31N4O9PS2*2, charge 0, SMILES [*]N[C@@H](COP(=O)([O-])OCC(C)(C)[C@@H](O)C(=O)NCCC(=O)NCCSC(=O)[C@@H]([NH3+])CS)C([*])=O
- a holo ACP domain within [AprG PKS] (MNXM1562714; metacycM:AprG-ACP-Domain), C14H25N3O8PS*2, charge -1, SMILES [*]N[C@@H](COP(=O)([O-])OCC(C)(C)[C@@H](O)C(=O)NCCC(=O)NCCS)C([*])=O
- aparatoxin intermediate-[non-ribosomal peptide synthase AprH] (MNXM1562720; metacycM:Apratoxin-Intermediate-AprH), C30H52N4O11PS2*2, charge -1, SMILES [*]N[C@@H](COP(=O)([O-])OCC(C)(C)[C@@H](O)C(=O)NCCC(=O)NCCSC(=O)C1CSC([C@@H](C)[C@@H](O)C[C@H](C)C[C@H](O)C(C)(C)C)=N1)C([*])=O
- H(+) (MNXM1; mnx:PROTON), H, charge 1, SMILES [H+]
- H2O (WATER; mnx:WATER), H2O, charge 0, SMILES [H]O[H]

The same reaction in each source database:
- MetaCyc RXN-23084: (2S,3S,5S,7S)-3,7-dihydroxy-2,5,8,8-tetramethylnonanoyl-[ACP domain within AprG PKS] + L-cysteinyl-[non-ribosomal peptide synthase AprH] => aparatoxin intermediate-[non-ribosomal peptide synthase AprH] + a holo ACP domain within [AprG PKS] + H2O + H+
